MUS81-CDS1 complex

Organism: Homo sapiens

Subunits:
Phosphatidate cytidylyltransferase 1 (CDS1, UniProt Q92903), EC 2.7.7.41. Provides CDP-diacylglycerol an important precursor for the synthesis of phosphatidylinositol (PtdIns), phosphatidylglycerol, and cardiolipin. Overexpression may amplify cellular signaling responses from cytokines. May also play an important role in the signal transduction mechanism of retina and neural cells.
Crossover junction endonuclease MUS81 (MUS81, UniProt Q96NY9), EC 3.1.22.-. Interacts with EME1 and EME2 to form a DNA structure- specific endonuclease with substrate preference for branched DNA structures with a 5'-end at the branch nick. Typical substrates include 3'-flap structures, replication forks and nicked Holliday junctions. May be required in mitosis for the processing of stalled or collapsed replication forks